Reaction catalysed:
- N-succinyl-L-glutamate + H2O = L-glutamate + succinate
Rhea reactions: N-succinyl-L-glutamate + H2O = L-glutamate + succinate (RHEA:15169)
Cofactors recorded on its proteins: Zn(2+) (115)
Pathways recorded on its proteins:
- Amino-acid degradation; L-arginine degradation via AST pathway; L-glutamate and succinate from L-arginine (115)

Swiss-Prot proteins (115 in 115 organisms):
- Acinetobacter baumannii (strain AB0057): astE (B7IA88)
- Acinetobacter baumannii (strain AB307-0294): astE (B7GVV1)
- Acinetobacter baumannii (strain ACICU): astE (B2HZS2)
- Acinetobacter baumannii (strain ATCC 17978 / DSM 105126 / CIP 53.77 / LMG 1025 / NCDC KC755 / 5377): astE (A3M9D1)
- Acinetobacter baumannii (strain AYE): astE (B0V7X4)
- Acinetobacter baumannii (strain SDF): astE (B0VQ89)
- Acinetobacter baylyi (strain ATCC 33305 / BD413 / ADP1): astE (Q6FCP8)
- Burkholderia cenocepacia (strain ATCC BAA-245 / DSM 16553 / LMG 16656 / NCTC 13227 / J2315 / CF5610) (Burkholderia cepacia (strain J2315)): astE (B4ED00)
- Burkholderia cenocepacia (strain HI2424): astE (A0K610)
- Burkholderia lata (strain ATCC 17760 / DSM 23089 / LMG 22485 / NCIMB 9086 / R18194 / 383): astE (Q39I23)
- Burkholderia mallei (strain ATCC 23344): astE (Q62LN3)
- Burkholderia orbicola (strain AU 1054): astE (Q1BXN9)
- Burkholderia orbicola (strain MC0-3): astE (B1JYT7)
- Burkholderia pseudomallei (strain 1710b): astE (Q3JQC8)
- Burkholderia pseudomallei (strain K96243): astE (Q63SD9)
- Burkholderia thailandensis (strain ATCC 700388 / DSM 13276 / CCUG 48851 / CIP 106301 / E264): astE (Q2SXN7)
- Chromobacterium violaceum (strain ATCC 12472 / DSM 30191 / JCM 1249 / CCUG 213 / NBRC 12614 / NCIMB 9131 / NCTC 9757 / MK): astE (Q7NU26)
- Citrobacter koseri (strain ATCC BAA-895 / CDC 4225-83 / SGSC4696): astE (A8AHD6)
- Ectopseudomonas mendocina (strain ymp) (Pseudomonas mendocina): astE (A4XWE4)
- Erwinia tasmaniensis (strain DSM 17950 / CFBP 7177 / CIP 109463 / NCPPB 4357 / Et1/99): astE (B2VEK5)
- Escherichia coli (strain 55989 / EAEC): astE (B7L6L8)
- Escherichia coli (strain ATCC 8739 / DSM 1576 / NBRC 3972 / NCIMB 8545 / WDCM 00012 / Crooks): astE (B1IPI6)
- Escherichia coli (strain K12 / DH10B): astE (B1XGK5)
- Escherichia coli (strain K12 / MC4100 / BW2952): astE (C4ZZA0)
- Escherichia coli (strain K12): astE (P76215)
- Escherichia coli (strain SE11): astE (B6IBG4)
- Escherichia coli (strain SMS-3-5 / SECEC): astE (B1LDY7)
- Escherichia coli (strain UTI89 / UPEC): astE (Q1RB49)
- Escherichia coli O127:H6 (strain E2348/69 / EPEC): astE (B7USC5)
- Escherichia coli O139:H28 (strain E24377A / ETEC): astE (A7ZML2)
- Escherichia coli O157:H7: astE (Q8XDZ0)
- Escherichia coli O157:H7 (strain EC4115 / EHEC): astE (B5YQ31)
- Escherichia coli O17:K52:H18 (strain UMN026 / ExPEC): astE (B7N580)
- Escherichia coli O1:K1 / APEC: astE (A1ABS5)
- Escherichia coli O45:K1 (strain S88 / ExPEC): astE (B7MAV5)
- Escherichia coli O6:H1 (strain CFT073 / ATCC 700928 / UPEC): astE (Q8FH03)
- Escherichia coli O6:K15:H31 (strain 536 / UPEC): astE (Q0TH86)
- Escherichia coli O7:K1 (strain IAI39 / ExPEC): astE (B7NT33)
- Escherichia coli O8 (strain IAI1): astE (B7M1F6)
- Escherichia coli O81 (strain ED1a): astE (B7MVM3)
- Escherichia coli O9:H4 (strain HS): astE (A8A0T6)
- Escherichia fergusonii (strain ATCC 35469 / DSM 13698 / CCUG 18766 / IAM 14443 / JCM 21226 / LMG 7866 / NBRC 102419 / NCTC 12128 / CDC 0568-73): astE (B7LQ48)
- Idiomarina loihiensis (strain ATCC BAA-735 / DSM 15497 / L2-TR): astE (Q5QUK3)
- Paraburkholderia xenovorans (strain LB400): astE (Q141D1)
- Photorhabdus laumondii subsp. laumondii (strain DSM 15139 / CIP 105565 / TT01) (Photorhabdus luminescens subsp. laumondii): astE (Q7N2H1)
- Pseudoalteromonas atlantica (strain T6c / ATCC BAA-1087): astE (Q15TS5)
- Pseudoalteromonas translucida (strain TAC 125): astE (Q3IGV3)
- Pseudomonas aeruginosa (strain ATCC 15692 / DSM 22644 / CIP 104116 / JCM 14847 / LMG 12228 / 1C / PRS 101 / PAO1): astE (O50177)
- Pseudomonas aeruginosa (strain LESB58): astE (B7UY33)
- Pseudomonas aeruginosa (strain UCBPP-PA14): astE (Q02I61)
- Pseudomonas fluorescens (strain ATCC BAA-477 / NRRL B-23932 / Pf-5): astE (Q4K840)
- Pseudomonas fluorescens (strain Pf0-1): astE (Q3K888)
- Pseudomonas fluorescens (strain SBW25): astE (C3JXY4)
- Pseudomonas paraeruginosa (strain DSM 24068 / PA7) (Pseudomonas aeruginosa (strain PA7)): astE (A6VA73)
- Pseudomonas putida (strain ATCC 47054 / DSM 6125 / CFBP 8728 / NCIMB 11950 / KT2440): astE (Q88EI7)
- Pseudomonas putida (strain ATCC 700007 / DSM 6899 / JCM 31910 / BCRC 17059 / LMG 24140 / F1): astE (A5W0D8)
- Pseudomonas putida (strain GB-1): astE (B0KR44)
- Pseudomonas putida (strain W619): astE (B1JCH0)
- Pseudomonas savastanoi pv. phaseolicola (strain 1448A / Race 6) (Pseudomonas syringae pv. phaseolicola (strain 1448A / Race 6)): astE (Q48G22)
- Pseudomonas syringae pv. syringae (strain B728a): astE (Q4ZQI1)
- Pseudomonas syringae pv. tomato (strain ATCC BAA-871 / DC3000): astE (Q885J4)
- Salmonella agona (strain SL483): astE (B5F7I8)
- Salmonella arizonae (strain ATCC BAA-731 / CDC346-86 / RSK2980): astE (A9MFF8)
- Salmonella choleraesuis (strain SC-B67): astE (Q57PX7)
- Salmonella dublin (strain CT_02021853): astE (B5FJD4)
- Salmonella enteritidis PT4 (strain P125109): astE (B5QWI6)
- Salmonella gallinarum (strain 287/91 / NCTC 13346): astE (B5RAZ7)
- Salmonella heidelberg (strain SL476): astE (B4TGE4)
- Salmonella newport (strain SL254): astE (B4T4K3)
- Salmonella paratyphi A (strain AKU_12601): astE (B5BA68)
- Salmonella paratyphi A (strain ATCC 9150 / SARB42): astE (Q5PHC2)
- Salmonella paratyphi B (strain ATCC BAA-1250 / SPB7): astE (A9N274)
- Salmonella paratyphi C (strain RKS4594): astE (C0Q6X7)
- Salmonella schwarzengrund (strain CVM19633): astE (B4TUC5)
- Salmonella typhi: astE (Q8Z6G3)
- Salmonella typhimurium (strain LT2 / SGSC1412 / ATCC 700720): astE (Q8ZPU8)
- Serratia proteamaculans (strain 568): astE (A8GFQ1)
- Shewanella amazonensis (strain ATCC BAA-1098 / SB2B): astE (A1S6A8)
- Shewanella baltica (strain OS185): astE (A6WNA1)
- Shewanella baltica (strain OS195): astE (A9L1C2)
- Shewanella baltica (strain OS223): astE (B8EEX7)
- Shewanella denitrificans (strain OS217 / ATCC BAA-1090 / DSM 15013): astE (Q12NA7)
- Shewanella frigidimarina (strain NCIMB 400): astE (Q082N5)
- Shewanella oneidensis (strain ATCC 700550 / JCM 31522 / CIP 106686 / LMG 19005 / NCIMB 14063 / MR-1): astE (Q8EEN9)
- Shewanella pealeana (strain ATCC 700345 / ANG-SQ1): astE (A8H4T0)
- Shewanella piezotolerans (strain WP3 / JCM 13877): astE (B8CPA0)
- Shewanella putrefaciens (strain CN-32 / ATCC BAA-453): astE (A4Y6M4)
- Shewanella sediminis (strain HAW-EB3): astE (A8FVR6)
- Shewanella sp. (strain ANA-3): astE (A0KX43)
- Shewanella sp. (strain MR-4): astE (Q0HIL5)
- Shewanella sp. (strain MR-7): astE (Q0HVC0)
- Shewanella sp. (strain W3-18-1): astE (A1RJV7)
- Shewanella woodyi (strain ATCC 51908 / MS32): astE (B1KEI0)
- Shigella boydii serotype 18 (strain CDC 3083-94 / BS512): astE (B2U3C5)
- Shigella boydii serotype 4 (strain Sb227): astE (Q321N6)
- Shigella dysenteriae serotype 1 (strain Sd197): astE (Q32G86)
- Shigella flexneri: astE (Q7UCI6)
- Shigella flexneri serotype 5b (strain 8401): astE (Q0T4V2)
- Shigella sonnei (strain Ss046): astE (Q3Z292)
- Vibrio campbellii (strain ATCC BAA-1116): astE (A7MVW7)
- Vibrio cholerae serotype O1 (strain ATCC 39315 / El Tor Inaba N16961): astE (Q9KSL4)
- Vibrio cholerae serotype O1 (strain ATCC 39541 / Classical Ogawa 395 / O395): astE (A5F1U8)
- Vibrio cholerae serotype O1 (strain M66-2): astE (C3LLT8)
- Vibrio parahaemolyticus serotype O3:K6 (strain RIMD 2210633): astE (Q87Q40)
- Vibrio vulnificus (strain CMCP6): astE (Q8D926)
- Vibrio vulnificus (strain YJ016): astE (Q7MLE8)
- Yersinia enterocolitica serotype O:8 / biotype 1B (strain NCTC 13174 / 8081): astE (A1JS32)
- Yersinia pestis: astE (Q9ZC70)
- Yersinia pestis (strain Pestoides F): astE (A4TJU3)
- Yersinia pestis bv. Antiqua (strain Angola): astE (A9QZ59)
- Yersinia pestis bv. Antiqua (strain Antiqua): astE (Q1C8A7)
- Yersinia pseudotuberculosis serotype I (strain IP32953): astE (Q66B17)
- Yersinia pseudotuberculosis serotype IB (strain PB1/+): astE (B2K298)
- Yersinia pseudotuberculosis serotype O:1b (strain IP 31758): astE (A7FIL2)
- Yersinia pseudotuberculosis serotype O:3 (strain YPIII): astE (B1JMC9)

This is EC 3.5.1.96, succinylglutamate desuccinylase.
Other names: N(2)-succinylglutamate desuccinylase; SGDS
Class: Hydrolases (EC 3.-.-.-) > Acting on carbon-nitrogen bonds, other than peptide bonds (EC 3.5.-.-) > In linear amides (EC 3.5.1.-)
Comments:
- N(2)-acetylglutamate is not a substrate.
- The final enzyme in the arginine succinyltransferase (AST) pathway for the catabolism of arginine.
- This pathway converts the carbon skeleton of arginine into glutamate, with the concomitant production of ammonia and conversion of succinyl-CoA into succinate and CoA.
- The five enzymes involved in this pathway are EC 2.3.1.109, EC 3.5.3.23, EC 2.6.1.11, EC 1.2.1.71 and EC 3.5.1.96.
